Reaction: L-serine hydro-lyase [adding 1-C-(indol-3-yl)glycerol 3-phosphate; L-tryptophan and glyceraldehyde-3-phosphate-forming]
KEGG reaction R02722

[Equation]
L-Serine + Indoleglycerol phosphate <=> L-Tryptophan + D-Glyceraldehyde 3-phosphate + H2O

[Compounds]
- H2O (C00001, H2O)
- L-Serine (C00065, C3H7NO3)
- L-Tryptophan (C00078, C11H12N2O2)
- D-Glyceraldehyde 3-phosphate (C00118, C3H7O6P)
- Indoleglycerol phosphate (C03506, C11H14NO6P)

[Substrate-product pairs]
- L-Serine / L-Tryptophan (RC00210)
- D-Glyceraldehyde 3-phosphate / Indoleglycerol phosphate (RC00700)
- L-Tryptophan / Indoleglycerol phosphate (RC02868)

[Pathways]
- Glycine, serine and threonine metabolism (map00260)
- Phenylalanine, tyrosine and tryptophan biosynthesis (map00400)
- Metabolic pathways (map01100)
- Biosynthesis of secondary metabolites (map01110)
- Biosynthesis of amino acids (map01230)

[Modules]
- Tryptophan biosynthesis, chorismate => tryptophan (M00023)

[Enzymes]
- tryptophan synthase (EC 4.2.1.20)

[Orthologs]
- tryptophan synthase (TRP, K01694): budding yeast TRP5
- tryptophan synthase alpha chain (trpA, K01695): Arabidopsis TSA1, AT4G02610; E. coli trpA
- tryptophan synthase beta chain (trpB, K01696): Arabidopsis TSB2, AT5G28237, TSB1; E. coli trpB
- tryptophan synthase beta chain (trpB, K06001): Arabidopsis TSBtype2

[Comment]
- multi-step reaction (see R02340+R00674)

[Cross-references]
- RHEA: 10535
